Organism: Homo sapiens
Source: CollecTRI2
Regulator class: candidate transcription cofactor
Content: signed links from curated resources and from text mining of abstracts (ExTRI2); counts in brackets are statements of an increase or a decrease

Activated targets (1):
- HFM1 (helicase for meiosis 1): ExTRI2; PMID 24369429

Repressed targets (1):
- CTNNB1 (catenin beta 1): ExTRI2; PMID 37165199

Targets with no sign in the literature, given a positive sign by the database's default rules (1):
- ZNF845 (zinc finger protein 845): ExTRI2; PMID 29284678

Regulator: SMARCAD1 (SNF2 related chromatin remodeling ATPase with DExD box 1)
